Nerve Tremors
Organism: Homo sapiens
Source: DisGeNet, disease

Members (9):
1. ACHE, ADORA2A, ADRB2, ATP7A, CHRM4, CYP2D6, HTR1A, SCN8A, TRH